Inulanolide A as a new dual inhibitor of NFAT1-MDM2 pathway for breast cancer therapy
Inulanolide A as a new dual inhibitor of NFAT1-MDM2 pathway for breast cancer therapy. Jiang-Jiang Qin, et al. Oncotarget. 2016 May 31;7(22):32566-32578. PMC5078034, F8

InuA inhibited cancer cell growth and induced cell cycle arrest and apoptosis by inhibiting the NFAT1-MDM2 pathway and modulating the expression of proteins involved in cell cycle progression, apoptosis, and DNA damage response. ATR, Ataxia telangiectasia and Rad3 related; Bax, Bcl2-Associated X Protein; Bcl2, B-cell lymphoma 2; Cdk2, Cyclin-dependent kinase 2; Cdk4, Cyclin-dependent kinase 4; Cdk6, Cyclin-dependent kinase 6; Chk1, Checkpoint kinase 1; Chk2, Checkpoint kinase 2; InuA, Inulanolide A; MDM2, mouse double minute 2; NFAT1, nuclear factor of activated T cells 1; PARP, poly ADP ribose polymerase; p-Chk1, phosphorylated Chk1; p-Chk2, phosphorylated Chk2; p-p53, phosphorylated p53; p-H2AX, phosphorylated H2A histone family, member X.

Text mining of the figure suggests these Homo sapiens genes: MDM2, CCND1, BAX, CDK2, CDK6, CDK4, ATR, BCL2
